Liebal2012 - B.subtilis transcription inhibition model (BioModels BIOMD0000000461)

Organism: Bacillus subtilis
Publication: PMID 22511268
Annotated as: GO:0030162

Liebal2012 - B.subtilis transcription inhibition model
An important transcription factor of B.subsilis is sigma B . Liebal et al. (2012) have performed experiments in B.subtilis wild type and mutant straits to test and validate a mathematical model of the dynamics of sigma B activity. The following three models are constructed and their ability to fit the experimental data were tested. 1) Transcription inhibition model (MODEL1212180000), 2) sigma B proteolysis model (MODEL1302080000) and 3) Post-transcriptional instability model (MODEL1302080001). This model corresponds to the Transcription inhibition model (MODEL1212180000).
This model is described in the article:
Proteolysis of beta-galactosidase following SigmaB activation in Bacillus subtilis.
Liebal UW, Sappa PK, Millat T, Steil L, Homuth G, Völker U, Wolkenhauer O.
2012 Jun;8(6):1806-14.
Abstract:
In Bacillus subtilis the σ(B) mediated general stress response provides protection against various environmental and energy related stress conditions. To better understand the general stress response, we need to explore the mechanism by which the components interact. Here, we performed experiments in B. subtilis wild type and mutant strains to test and validate a mathematical model of the dynamics of σ(B) activity. In the mutant strain BSA115, σ(B) transcription is inducible by the addition of IPTG and negative control of σ(B) activity by the anti-sigma factor RsbW is absent. In contrast to our expectations of a continuous β-galactosidase activity from a ctc::lacZ fusion, we observed a transient activity in the mutant. To explain this experimental finding, we constructed mathematical models reflecting different hypotheses regarding the regulation of σ(B) and β-galactosidase dynamics. Only the model assuming instability of either ctc::lacZ mRNA or β-galactosidase protein is able to reproduce the experiments in silico. Subsequent Northern blot experiments revealed stable high-level ctc::lacZ mRNA concentrations after the induction of the σ(B) response. Therefore, we conclude that protein instability following σ(B) activation is the most likely explanation for the experimental observations. Our results thus support the idea that B. subtilis increases the cytoplasmic proteolytic degradation to adapt the proteome in face of environmental challenges following activation of the general stress response. The findings also have practical implications for the analysis of stress response dynamics using lacZ reporter gene fusions, a frequently used strategy for the σ(B) response.
Figure 3a of the reference article has been reproduced. beta-galactosidase (lacz in model) activity at different concentrations of IPTG (100M, 200M and 1000M) has been reproduced. SED-ML (Simulation Experiment Description Markup Language) file is available for this model (see curation tab).

Compartments: compartment (size 1) GO:0005623

Species
- IPTG: initial 100; fixed; CHEBI:61448
- sigb: initial 0; InterPro IPR006288
- lacz: initial 0; EC 3.2.1.23; GO:0004565
- x: initial 0; CHEBI:35222

Reactions
1. v1: IPTG <=> sigb
   modifiers: IPTG, sigb
   rate = IPTG * kbs - kbd * sigb
   GO:0006508, GO:0009058
2. v2: sigb <=> lacz
   modifiers: x, lacz, sigb
   rate = -kzd * lacz + kzs * sigb / (1 + x)
   GO:0009058, GO:0006508
3. v3: sigb <=> x
   modifiers: x, sigb
   rate = -kxd * x + kxs * sigb / (1 + x)
   GO:0006508, GO:0009058

Parameters
kbd = 0.044; kbs = 100; kxd = 9; kxs = 0.76; kzd = 0.041; kzs = 0.0004